# clathrin light chain B
KEGG ortholog K04645
Symbol: CLTB, LCB

[Pathways]
* Lysosome (map04142)
* Endocytosis (map04144)
* Synaptic vesicle cycle (map04721)
* Endocrine and other factor-regulated calcium reabsorption (map04961)
* Huntington disease (map05016)
* Bacterial invasion of epithelial cells (map05100)

[Functional classification]
* KEGG Orthology (KO) > Brite Hierarchies > Protein families: genetic information processing > Membrane trafficking
* Membrane trafficking > Endocytosis > Clathrin-mediated endocytosis > Clathrin

[Genes in model organisms]
* Homo sapiens (human): CLTB
* Mus musculus (house mouse): Cltb
* Rattus norvegicus (rat): Cltb
* Danio rerio (zebrafish): cltb

[Cross-references]
* GO: 0032050

[References]
* Jackson AP and Parham P. Structure of human clathrin light chains. Conservation of light chain polymorphism in three mammalian species. J Biol Chem 263:16688-95 (1988) PMID:3267234
* Pley UM et al. The interaction of calmodulin with clathrin-coated vesicles, triskelions, and light chains. Localization of a binding site. J Biol Chem 270:2395-402 (1995) PMID:7836475
